Relations of Homo sapiens LINC01376 in Comparative Toxicogenomics Database, through Pathway Commons

LINC01376 is affected by Lactic Acid [PMID 30851411]; sodium arsenite [PMID 29301061, 34032870].